Regulon: LytT regulon
Species: Bacillus licheniformis DSM 13
Database: RegPrecise 3
Biological process: Penicillin resistance
Regulator family: LytTR
Regulator locus tag: BLi03039
Regulog: LytT - Bacillales
Regulator type: Transcription factor
Size: 2 genes in 1 operons
Method: comparative genomics reconstruction; positions are relative to the first gene's start codon

Regulated operons:
- lrgA-lrgB. Sites: GATTTGCATTTC-(9)-TTTCTGCAATTG at -125 (score 8.7); TTTCTGCAATTG-(9)-ATCCGGCAAGTT at -104 (score 7.7). Genes: lrgA (BLi03037): Antiholin-like protein LrgA; lrgB (BLi03036): LrgA-associated membrane protein LrgB.
